Organism: Homo sapiens
Source: HTRIdb
Content: experimentally verified transcription factor binding to human genes, grouped by technique and paper

Electrophoretic Mobility Shift Assay, PMID 9694812 (1):
- ATP1B1 (ATPase Na+/K+ transporting subunit beta 1)

Transcription factor: NR3C2 (nuclear receptor subfamily 3 group C member 2)
